Pathway: lipoprotein biosynthesis (diacylglyceryl transfer)
Organism: Prochlorococcus marinus (strain MIT 9313)

Class: Protein modification

Member: Phosphatidylglycerol--prolipoprotein diacylglyceryl transferase, gene lgt (PMT_1324), UniProt Q7V652, EC 2.5.1.145
  L-cysteinyl-[prolipoprotein] + a 1,2-diacyl-sn-glycero-3-phospho-(1'-sn-glycerol) = an S-1,2-diacyl-sn-glyceryl-L-cysteinyl-[prolipoprotein] + sn-glycerol 1-phosphate + H(+) [RHEA:56712]
  Location: Cell inner membrane; Multi-pass membrane protein
  Function: Catalyzes the transfer of the diacylglyceryl group from phosphatidylglycerol to the sulfhydryl group of the N-terminal cysteine of a prolipoprotein, the first step in the formation of mature lipoproteins.
  Evidence for the pathway: by sequence model
